Organism: Methylobacterium nodulans (strain LMG 21967 / CNCM I-2342 / ORS 2060)

Sub-pathway: L-homocysteine from S-adenosyl-L-homocysteine
Step 1 of 1: Adenosylhomocysteinase, gene ahcY (Mnod_1604), UniProt B8IPU4, EC 3.13.2.1
  S-adenosyl-L-homocysteine + H2O = L-homocysteine + adenosine [RHEA:21708]
  Cofactors: NAD(+)
  Location: Cytoplasm
  Evidence for the pathway: by sequence model

Pathway: L-homocysteine biosynthesis (amino-acid biosynthesis) in Methylobacterium nodulans (strain LMG 21967 / CNCM I-2342 / ORS 2060).
